Biosynthesis of Actinoidin B in Amycolatopsis keratiniphila subsp. nogabecina

Organism: Amycolatopsis keratiniphila subsp. nogabecina (NCBI taxon 208442)
Biosynthetic class: NRPS, Type I
Locus: MQUP01000022.1, positions 97566-165358
Annotation: completeness complete, quality questionable.

Compounds
- Actinoidin B: also called Nogabecin; C84H93Cl2N9O31, 1793.5354 Da; class Glycopeptide; SMILES O=C(O)C1NC(=O)C2NC(=O)C(NC(=O)C3NC(=O)C(NC(=O)C(NC(=O)C(N)C4=CC=C(O)C(Cl)=C4)C(O)C5=CC=C(OC=6C=C3C=C(OC7=CC=C(C=C7Cl)C2OC8OC(C)C(OC)C(N)C8)C6OC9OC(CO)C(O)C(O)C9OC%10OC(C)C(O)C(N)C%10)C=C5)CC=%11C=CC=CC%11)C=%12C=CC(O)=C(C%12)C%13=C(OC%14OC(CO)C(O)C(O)C%14O)C=C(O)C=C%131; structure evidence: Mass spectrometry [doi:10.7164/antibiotics.38.713]

[e-mail removed]\[e-mail removed]

Genes, in cluster order
- BS330_28355 (OLZ50880.1; 343 aa, + strand): lactate dehydrogenase. predicted role: biosynthetic, additional; domains 2-Hacid_dh_C
- BS330_28360 (OLZ50881.1; 348 aa, + strand): D-alanine--(R)-lactate ligase. predicted role: biosynthetic, additional; domains Dala_Dala_lig_N, ATP-grasp_3, Dala_Dala_lig_C, ATP-grasp
- BS330_28365 (OLZ50882.1; 202 aa, + strand): D-Ala-D-Ala dipeptidase VanX. predicted role: resistance
- BS330_28370 (OLZ50883.1; 321 aa, + strand): streptomycin biosynthesis protein
- BS330_28375 (OLZ50936.1; 294 aa, + strand): prephenate dehydrogenase
- BS330_28380 (OLZ50884.1; 644 aa, + strand): ABC transporter. predicted role: transport
- BS330_28385 (2082 aa, + strand): non-ribosomal peptide synthetase. predicted role: biosynthetic; domain order AMP-binding - PCP - Cglyc - AMP-binding - PCP - Epimerization - TIGR01720
- BS330_28390 (OLZ50885.1; 4061 aa, + strand): non-ribosomal peptide synthetase. predicted role: biosynthetic; domain order NRPS-COM_Nterm - Cglyc - AMP-binding - PCP - Epimerization - TIGR01720 - Cglyc - AMP-binding - PCP - Epimerization - TIGR01720 - Cglyc - AMP-binding - PCP
- BS330_28395 (OLZ50886.1; 1864 aa, + strand): non-ribosomal peptide synthetase. predicted role: biosynthetic; domain order NRPS-COM_Nterm - Cglyc - AMP-binding - PCP - X - Thioesterase
- BS330_28400 (OLZ50887.1; 69 aa, + strand): MbtH family protein. predicted role: biosynthetic, additional
- BS330_28405 (OLZ50937.1; 387 aa, + strand): cytochrome. predicted role: biosynthetic, additional; domains p450
- BS330_28410 (OLZ50888.1; 398 aa, + strand): cytochrome. predicted role: biosynthetic, additional; domains p450
- BS330_28415 (OLZ50889.1; 406 aa, + strand): cytochrome. predicted role: biosynthetic, additional; domains p450
- BS330_28420 (OLZ50890.1; 491 aa, + strand): tryptophan halogenase. predicted role: biosynthetic, additional; domains Trp_halogenase
- BS330_28425 (OLZ50891.1; 395 aa, + strand): glycosyl transferase. predicted role: biosynthetic, additional; domains Glyco_transf_28
- BS330_28430 (OLZ50892.1; 408 aa, + strand): glycosyl transferase. predicted role: biosynthetic, additional; domains MGT
- BS330_28435 (OLZ50893.1; 309 aa, + strand): methyltransferase
- BS330_28440 (OLZ50894.1; 408 aa, + strand): glycosyl transferase. predicted role: biosynthetic, additional; domains MGT
- BS330_28445 (OLZ50895.1; 270 aa, + strand): PIG-L family deacetylase. predicted role: biosynthetic, additional; domains PIG-L
- BS330_28450 (OLZ50896.1; 623 aa, + strand): mannosyltransferase
- BS330_28455 (OLZ50897.1; 428 aa, - strand): GntR family transcriptional regulator. predicted role: biosynthetic, additional; domain order Aminotran_1_2
- BS330_28460 (OLZ50898.1; 276 aa, + strand): alpha/beta hydrolase. predicted role: biosynthetic, additional; domains PF00561, Abhydrolase_6
- BS330_28465 (OLZ50899.1; 577 aa, + strand): non-ribosomal peptide synthetase. predicted role: biosynthetic; domain order AMP-binding - PCP
- BS330_28470 (OLZ50900.1; 396 aa, + strand): NikQ protein. predicted role: biosynthetic, additional; domains p450
- BS330_28475 (OLZ50901.1; 350 aa, + strand): 4-hydroxyphenylpyruvate dioxygenase
- BS330_28480 (OLZ50902.1; 358 aa, + strand): alpha-hydroxy-acid oxidizing enzyme
- BS330_28485 (OLZ50903.1; 448 aa, + strand): cation/H(+) antiporter. predicted role: transport
- BS330_28490 (OLZ50938.1; 470 aa, + strand): NDP-hexose 2,3-dehydratase
- BS330_28495 (OLZ50904.1; 325 aa, + strand): NAD-dependent epimerase/dehydratase. predicted role: biosynthetic, additional; domain order NAD_binding_4
- BS330_28500 (OLZ50905.1; 369 aa, + strand): daunorubicin biosynthesis sensory transduction protein DnrJ. predicted role: biosynthetic, additional; domains DegT_DnrJ_EryC1
- BS330_28505 (OLZ50906.1; 205 aa, + strand): dTDP-4-dehydrorhamnose 3,5-epimerase. predicted role: biosynthetic, additional; domains dTDP_sugar_isom
- BS330_28510 (OLZ50907.1; 366 aa, + strand): type III polyketide synthase. predicted role: biosynthetic; domains Chal_sti_synt_N, Chal_sti_synt_C
- BS330_28515 (OLZ50908.1; 220 aa, + strand): enoyl-CoA hydratase. domain order ECH
- BS330_28520 (OLZ50939.1; 392 aa, + strand): enoyl-CoA hydratase. predicted role: biosynthetic, additional; domain order ECH
- BS330_28525 (OLZ50909.1; 263 aa, + strand): enoyl-CoA hydratase. predicted role: biosynthetic, additional; domain order ECH
- BS330_28530 (OLZ50910.1; 358 aa, + strand): 3-deoxy-7-phosphoheptulonate synthase

Assembly line
Modules named Unk have no recorded position, so they may be out of order or listed twice.
Module Unk01 on BS330_28385 (NRPS type1): adenylation selecting 4-hydroxyphenylglycine [Structure-based inference [PMID 12747408]]
Module Unk02 on BS330_28385 (NRPS type1): adenylation selecting R-beta-hydroxytyrosine [Structure-based inference [PMID 12747408]]
Module Unk03 on BS330_28390 (NRPS type1): adenylation selecting 4-hydroxyphenylglycine [Structure-based inference [PMID 12747408]]
Module Unk04 on BS330_28390 (NRPS type1): adenylation selecting 4-hydroxyphenylglycine [Structure-based inference [PMID 12747408]]
Module Unk05 on BS330_28390 (NRPS type1): adenylation selecting R-beta-hydroxytyrosine [Structure-based inference [PMID 12747408]]
Module Unk06 on BS330_28395 (NRPS type1): adenylation selecting 3,5-dihydroxyphenylglycine [Structure-based inference [PMID 12747408]]
Module Unk07 on BS330_28465 (NRPS type1): adenylation selecting tyrosine [Structure-based inference [PMID 12747408]]

References: PMID 12747408, doi:10.7164/antibiotics.38.713